Regulon: rsoA regulon
Organism: Bacillus subtilis subsp. subtilis str. 168
Source: Abasy Atlas
Regulator gene: BSU33222, regulator of sigma-O

Activated targets (5):
- yvrJ (BSU33239), hypothetical protein: weak evidence
- yvrL (BSU33250), membrane-bound negative regulator YvrL: weak evidence
- rsoA (BSU33222), sigma-O factor regulatory protein RsoA: weak evidence
- sigO (BSU33230), RNA polymerase sigma factor SigO: weak evidence
- oxdC (BSU33240), oxalate decarboxylase OxdC: weak evidence
